Regulog: BioQ - Mycobacteriaceae
Species: Mycobacteriaceae
Database: RegPrecise 3
Biological process: Biotin biosynthesis
Effector: Biotin
Regulator family: TetR
Regulator type: Transcription factor
Regulation mode: repressor
Genomes: Mycobacterium sp. JLS (6 genes); Mycobacterium smegmatis str. MC2 155 (6 genes); Mycobacterium flavescens PYR-GCK (6 genes); Mycobacterium vanbaalenii PYR-1 (6 genes); Mycobacterium abscessus ATCC 19977 (6 genes)
Most common sites: CCTGAACGGTGTTCAAT, ATTGAACACCGTTCAGG, CCTGAACGGTGTTCAAG, CCTGAACACCGTTCAGG, CCTGAACACCGTTCAAG, CCTGAACACCGTTCAGC

Regulated gene orthologs, most conserved first:
- bioF (8-amino-7-oxononanoate synthase (EC 2.3.1.47)): 5 of 5 genomes (Mjls_3094, MSMEG_3189, Mflv_3628, Mvan_2789, MAB_2687c)
- bioD (Dethiobiotin synthetase (EC 6.3.3.3)): 5 of 5 genomes (Mjls_3093, MSMEG_3190, Mflv_3627, Mvan_2790, MAB_2686c)
- bioB (Biotin synthase (EC 2.8.1.6)): 5 of 5 genomes (Mjls_3090, MSMEG_3194, Mflv_3624, Mvan_2793, MAB_2684c)
- MAB_2683c (hypothetical protein): 5 of 5 genomes (Mjls_3089, MSMEG_3195, Mflv_3623, Mvan_2794, MAB_2683c)
- MAB_2682c (hypothetical protein Rv1591): 5 of 5 genomes (Mjls_3088, MSMEG_3196, Mflv_3622, Mvan_2795, MAB_2682c)
- bioQ (Biotin repressor, TetR family): 5 of 5 genomes (Mjls_3091, MSMEG_3193, Mflv_3625, Mvan_2792, MAB_2685)
